Pld2 (Phospholipase D2, P97813), Mus musculus

Lipid metabolism enzyme curated in SwissLipids (SLP:000001045). Curated reactions: 1.

- 1,2-dihexadecanoyl-sn-glycero-3-phosphocholine + H2O => choline + H+ + 1,2-dihexadecanoyl-sn-glycero-3-phosphate [RHEA:44873]